EC 6.5.1.6: DNA ligase (ATP or NAD(+))

Class: Ligases (EC 6.-.-.-) > Forming phosphoric ester bonds (EC 6.5.-.-) > Forming phosphoric ester bonds (EC 6.5.1.-)
Reaction catalysed:
- ATP + (deoxyribonucleotide)n-3'-hydroxyl + 5'-phospho-(deoxyribonucleotide)m = (deoxyribonucleotide)n+m + AMP + diphosphate
- NAD(+) + (deoxyribonucleotide)n-3'-hydroxyl + 5'-phospho-(deoxyribonucleotide)m = (deoxyribonucleotide)n+m + AMP + beta-nicotinamide D-nucleotide
Comments:
- The enzymes from the archaea Thermococcus fumicolans and Thermococcus onnurineus show high activity with either ATP or NAD(+), and significantly lower activity with TTP, GTP, and CTP.
- The enzyme catalyzes the ligation of DNA strands with 3'-hydroxyl and 5'-phosphate termini, forming a phosphodiester and sealing certain types of single-strand breaks in duplex DNA.
- Catalysis occurs by a three-step mechanism, starting with the activation of the enzyme by ATP or NAD(+), forming a phosphoramide bond between adenylate and a lysine residue.
- The adenylate group is then transferred to the 5'-phosphate terminus of the substrate, forming the capped structure 5'-(5'-diphosphoadenosine)-[DNA].
- Finally, the enzyme catalyzes a nucleophilic attack of the 3'-OH terminus on the capped terminus, which results in formation of the phosphodiester bond and release of the adenylate.
- Different from EC 6.5.1.1, EC 6.5.1.2 and EC 6.5.1.7.
Cofactors recorded on its proteins: Mg(2+) (3), Zn(2+) (1)

Swiss-Prot proteins (3 in 3 organisms):
- Thermococcus fumicolans: lig (Q9HH07)
- Thermococcus kodakarensis (strain ATCC BAA-918 / JCM 12380 / KOD1) (Pyrococcus kodakaraensis (strain KOD1)): lig (Q9HHC4)
- Thermococcus onnurineus (strain NA1): lig (B6YTR4)
